Type: synthetic organic

Targets:
GnRH1 receptor [GNRHR] (antagonist; pIC50 7.9; human; PMID 19271735)
GnRH1 receptor [Gnrhr] (antagonist; pIC50 7.2; rat; PMID 19271735)

Ligand: WAY-207024